Oxidized-Pseudoazurins (cpd27748) in ModelSEED biochemistry

Synonyms: an oxidized pseudoazurin

MetaCyc Oxidized-Pseudoazurins

Consumed in:
- H2O + Nitrous oxide + 2 Oxidized-Pseudoazurins <=> 2 H+ + 2 NO + Reduced-Pseudoazurins (rxn23072, EC 1.7.9.-)
- H2O + Nitrous oxide + 2 Oxidized-Pseudoazurins <=> 2 H+ + 2 NO + 2 Reduced-Pseudoazurins (rxn47723, EC 1.7.9.-)
- H2O + Nicotine + Oxidized-Pseudoazurins <=> 2 H+ + (S)-6-Hydroxynicotine + Reduced-Pseudoazurins (rxn60059)